Type: synthetic organic

Targets:
- 5-HT1A receptor [HTR1A] (agonist, full agonist; pIC50 7.2; human; PMID 10585208)
- 5-HT1B receptor [HTR1B] (agonist, full agonist; pIC50 6.8; human; PMID 10585208)
- 5-HT1D receptor [HTR1D] (antagonist; pIC50 9.0; human; PMID 10585208)

Ligand: L-772,405